Pathway figure: Major signaling pathways and key mediators of macrophages in acute kidney injury
Paper: Major signaling pathways and key mediators of macrophages in acute kidney injury. Ning Li, et al. Mol Med Rep. 2021 Jun;23(6):455. PMC8072315, F1
Candidate Homo sapiens genes, from OCR of the figure and alias matching: STAT3, STAT6, JAK3, JAK2, EPO, MTOR, PDK1, SYK, TLR4, PTEN
Candidate Mus musculus genes, from OCR of the figure and alias matching: Stat3, Stat6, ple, Jak3, Jak2, Epo, Mtor, Pdk1, Syk, Tlr4, Pten

Caption: Major signaling pathways of macrophages in AKI. Kidney macrophages are derived from erythro-myeloid progenitors produced in the yolk sac. They are produced in the fetal liver of the embryo, and then settle during organ formation. In the occurrence of inflammation, peripheral macrophages are recruited from the bone marrow to become circulating monocytes. Macrophages have roles in various signaling pathways that are involved in the occurrence and development of AKI, including MAPK, PI3K, RA, JAK/STAT and NF-κB. The NF-κB signaling pathway is related to the transformation of macrophages to the M1 phenotype. PI3K, RA and JAK/STAT signaling pathways are related to the transformation of macrophages to the M2 phenotype. AKI, acute kidney injury; MAPK, mitogen-activated protein kinase; PI3K, phosphatidylinositol-3 kinase; RA, retinoic acid; JAK, janus kinase; STAT, signal transducer and activator of transcription; NF-κB, nuclear factor-κB; RAR, RA receptor; RARE, RA response elements; EPO, erythropoietin; IL-, interleukin; p-, phosphorylated; ERK, extracellular signal-regulated kinase; TLR4, toll-like receptor 4; PDK1, phosphoinositide-dependent kinase-1; PIP3, phosphatidylinositol (,,)-trisphosphate; PIP2, phosphatidylinositol 4,5-bisphosphate; Mincle, macrophage-inducible C-type lectin; ATRA, all-trans-retinoic acid; ALDH, aldehyde dehydrogenase; RDH, retinol dehydrogenase; RXR, retinoid X receptor; RTK receptor tyrosine kinase.
